# The PAT Intramembrane Chaperone Complex (PAT) Family (TC 8.A.142)

Transporter Classification Database family. Class 8: Accessory Factors Involved in Transport; subclass 8.A: Auxiliary transport proteins. 5 transport systems.

8.A.142.1.1  PAT heterodimeric complex consisting of two proteins, coiled-coil domain-containing (CCDC) protein, (CDCC47) of 483 aas and 1 N-terminal TMS, and possibly another TMS towards the C-terminus, and Asterix of 106 aas and 2 TMSs. Together they form the PAT chaparone complex in the endoplasmic reticulum (ER) that helps to properly insert multispanning membrane proteins into the ER membranes of eukaryotes (Chitwood and Hegde 2020). It is involved in the regulation of calcium ion homeostasis in the ER (Morimoto et al. 2018) and is required for proper protein degradation via the ERAD pathway (Yamamoto et al. 2014). It plays an essential role in the maintenance of ER organization during embryogenesis. The PAT complex engages early TMSs of multipass proteins to promote their biogenesis. The nascent chain is not engaged with Sec61, which is occluded and latched closed by CCDC47. Instead, Asterix binds to and redirects the substrate to a location behind Sec61, where the PAT complex contributes to a multipass translocon surrounding a semi-enclosed, lipid-filled cavity (SmalinskaitÄ— et al. 2022).
  Example: PAT complex of Homo sapiens CCDC47, Q96A33 Asterix, Q9Y284
  Proteins: CCDC47 (Q96A33) - PAT complex subunit CCDC47 - Homo sapiens (Human) - 1 TMS - Endoplasmic reticulum membrane; WDR83OS (Q9Y284) - PAT complex subunit Asterix - Homo sapiens (Human) - 2 TMS - Membrane / Multi-pass membrane protein
  Structures: 6W6L

8.A.142.1.2  Coiled-coil domain-containing protein 47 (CCDC47) of 483 aas and 1 N-terminal TMS plus another possible TMS as well as an Asterix homolog of 103 aas and two TMSs. These two uncharacterized protein presumably comprise a PAT complex.
  Example: PAT complex of Echinococcus granulosus
  Proteins: XP_024349721.1 - Coiled-coil domain-containing protein 47 - Echinococcus granulosus - 3 TMS; XP_024352859.1 - hypothetical protein EGR_03477 - Echinococcus granulosus - 2 TMS

8.A.142.1.3  Putative PAT complex consisting of a CCDC47 homolog of 490 aas and 1 - 3 TMSs, and an asterix-like isoform X1 protein of 118 aas and two TMSs.
  Example: PAT complex of Malus domestica CCDC47, XP_008347959.2 Asterix-like protein, XP_008374605.1
  Proteins: XP_008347959.2 - uncharacterized protein At5g49945-like - Malus domestica - 3 TMS; XP_008374605.1 - protein Asterix-like isoform X1 - Malus domestica - 2 TMS

8.A.142.1.4  Uncharacterized pair of proteins, one of 377 aas and probably two TMSs, one N-terminal TMS and the other about a quarter of the way from the N-terminus, the other protein of 123 aas and two TMSs. These two proteins presumably form a PAT complex.
  Example: PAT complex of Tetrahymena thermophila CCDC47 homolog, XP_001015212.2 Asterix homolog, XP_001023376.
  Proteins: XP_001015212.2 - transmembrane protein, putative - Tetrahymena thermophila SB210 - 1 TMS; XP_001023376.2 - asterix protein, putative - Tetrahymena thermophila SB210 - 2 TMS

8.A.142.1.5  Uncharacterized putative PAT complex with two homologues of 387aas and 2 TMSs and 113 aas and 2 TMSs.
  Example: Two constituent PAT complex of Phytophthora megakarya
  Proteins: OWZ23167.1 - hypothetical protein PHMEG_0002004 - Phytophthora megakarya - 1 TMS; OWZ19092.1 - Protein Asterix - Phytophthora megakarya - 2 TMS